# VAV CrmB to TNFR signaling
KEGG network element N01276, Homo sapiens
Type: Pathogen

Definition
CrmB -| (TNF,LTA)

Steps
1) CrmB (vTNFR2) inhibits (TNF,LTA).

Perturbants
- K21538 (CrmB)  vTNFR2; Poxvirus tumor necrosis factor receptor II

Genes
- TNF; tumor necrosis factor (GeneID 7124)
- LTA; lymphotoxin alpha (GeneID 4049)

Network maps
- Cytokine-cytokine receptor interaction (viruses) (nt06150)

Pathways
- Viral protein interaction with cytokine and cytokine receptor (hsa04061)

Diseases
- Smallpox (H00372)

References
- Alejo A et al. A chemokine-binding domain in the tumor necrosis factor receptor from variola (smallpox) virus. Proc Natl Acad Sci U S A 103:5995-6000 (2006) doi:10.1073/pnas.0510462103
